Data on one enzyme class from the literature (BRENDA) (part 3 of 3)
Reaction: ATP + 1-phosphatidyl-1D-myo-inositol 5-phosphate = ADP + 1-phosphatidyl-1D-myo-inositol 4,5-bisphosphate

Bulley, S.J.; Droubi, A.; Clarke, J.H.; Anderson, K.E.; Stephens, L.R.; Hawkins, P.T.; Irvine, R.F. In B cells, phosphatidylinositol 5-phosphate 4-kinase-alpha synthesizes PI(4,5)P2 to impact mTORC2 and Akt signaling (2016), Proc. Natl. Acad. Sci. USA, 113, 10571-10576 .
Organisms: Gallus gallus
Natural substrates and products: ATP + 1-phosphatidyl-1D-myo-inositol 5-phosphate -> ADP + 1-phosphatidyl-1D-myo-inositol 4,5-bisphosphate
Function: malfunction (long-Term loss of isoform PI5P4Kalpha by gene disruption results in compromised Akt phosphorylation); physiological function (the enzyme is necessary for maintenance of normal plasma membrane phosphatidylinositol (3,4,5)-trisphosphate levels in DT-40 cells. The enzyme is an acute negative regulator of mammalian target of rapamycin complex 2)
Source tissue: B-lymphocyte; DT-40 cell
Variants: D272K (kinase-dead mutant)
Subunits: x * 70000, SDS-PAGE

Enzyme: EC 2.7.1.149: 1-phosphatidylinositol-5-phosphate 4-kinase.
Bulley 2016, Names used: phosphatidylinositol 5-phosphate 4-kinase-alpha; PI5P4Kalpha (isoform)